tricaproin
Mus musculus, Comparative Toxicogenomics Database, MeSH C037544

Interactions in context:
- [Fluorescein-5-isothiocyanate co-treated with tricaproin] results in increased secretion of IFNG protein (PMID 36870414)
- [Fluorescein-5-isothiocyanate co-treated with tricaproin] results in increased secretion of IL4 protein (PMID 36870414)

Effects on cell and tissue processes:
- [Fluorescein-5-isothiocyanate co-treated with tricaproin] results in increased dendritic cell migration, in Lymph Nodes (PMID 36870414)
